Memantine hydrochloride (JAN/USP)
KEGG drug D04905
Also called: Namenda (TN); Memary (TN)

## Properties
* Formula: C12H21N. HCl
* Exact mass: 215.1441
* Mol weight: 215.76

## Efficacy
* Dementia therapeutic agent, NMDA receptor antagonist

## Diseases
* Dementia of the Alzheimer's type

## Pathways of the targets
* Neuroactive ligand-receptor interaction (hsa04080)
* Glutamatergic synapse (hsa04724)
* Alzheimer disease (hsa05010)

## Metabolism
* Transporter: SLC22A2

## Class
* Neuropsychiatric agent
* DG01498  NMDA receptor antagonist
* DG01968  Antidementia agent
* Transporter substrate
* DG02854  SLC22A2 substrate

## Products
* MEMANTINE (American Health Packaging), MEMANTINE (Apotex Corp.), MEMANTINE (Chartwell RX), MEMANTINE (NCS HealthCare of KY), MEMANTINE (NCS HealthCare of KY), MEMANTINE (NorthStar RxLLC), MEMANTINE HCL (Direct_Rx), MEMANTINE HYDROCHLORIDE (A-S Medication Solutions), MEMANTINE HYDROCHLORIDE (A-S Medication Solutions), MEMANTINE HYDROCHLORIDE (A-S Medication Solutions), MEMANTINE HYDROCHLORIDE (A-S Medication Solutions), MEMANTINE HYDROCHLORIDE (A-S Medication Solutions), MEMANTINE HYDROCHLORIDE (A-S Medication Solutions), MEMANTINE HYDROCHLORIDE (A-S Medication Solutions), MEMANTINE HYDROCHLORIDE (Actavis Pharma), MEMANTINE HYDROCHLORIDE (Ajanta Pharma USA), MEMANTINE HYDROCHLORIDE (Alembic Pharmaceuticals Limited), MEMANTINE HYDROCHLORIDE (Alembic Pharmaceuticals), MEMANTINE HYDROCHLORIDE (Amneal Pharmaceuticals LLC), MEMANTINE HYDROCHLORIDE (Amneal Pharmaceuticals LLC), MEMANTINE HYDROCHLORIDE (Amneal Pharmaceuticals of New York LLC), MEMANTINE HYDROCHLORIDE (Aphena Pharma Solutions - Tennessee), MEMANTINE HYDROCHLORIDE (Aphena Pharma Solutions - Tennessee), MEMANTINE HYDROCHLORIDE (Aurobindo Pharma Limited), MEMANTINE HYDROCHLORIDE (Aurobindo Pharma Limited), MEMANTINE HYDROCHLORIDE (AvPAK), MEMANTINE HYDROCHLORIDE (Bryant Ranch Prepack), MEMANTINE HYDROCHLORIDE (Bryant Ranch Prepack), MEMANTINE HYDROCHLORIDE (Bryant Ranch Prepack), MEMANTINE HYDROCHLORIDE (Bryant Ranch Prepack), MEMANTINE HYDROCHLORIDE (Bryant Ranch Prepack), MEMANTINE HYDROCHLORIDE (Bryant Ranch Prepack), MEMANTINE HYDROCHLORIDE (Bryant Ranch Prepack), MEMANTINE HYDROCHLORIDE (Bryant Ranch Prepack), MEMANTINE HYDROCHLORIDE (Bryant Ranch Prepack), MEMANTINE HYDROCHLORIDE (Bryant Ranch Prepack), MEMANTINE HYDROCHLORIDE (Bryant Ranch Prepack), MEMANTINE HYDROCHLORIDE (Camber Pharmaceuticals), MEMANTINE HYDROCHLORIDE (Cardinal Health 107), MEMANTINE HYDROCHLORIDE (Cardinal Health 107), MEMANTINE HYDROCHLORIDE (Carlsbad Technology), MEMANTINE HYDROCHLORIDE (Chartwell Governmental & Specialty RX), MEMANTINE HYDROCHLORIDE (Chartwell RX), MEMANTINE HYDROCHLORIDE (Coupler LLC), MEMANTINE HYDROCHLORIDE (DirectRx), MEMANTINE HYDROCHLORIDE (Dr. Reddys Laboratories Limited), MEMANTINE HYDROCHLORIDE (Lupin Pharmaceuticals), MEMANTINE HYDROCHLORIDE (Lupin Pharmaceuticals), MEMANTINE HYDROCHLORIDE (Macleods Pharmaceuticals Limited), MEMANTINE HYDROCHLORIDE (Macleods Pharmaceuticals Limited), MEMANTINE HYDROCHLORIDE (Macleods Pharmaceuticals Limited), MEMANTINE HYDROCHLORIDE (Major Pharmaceuticals), MEMANTINE HYDROCHLORIDE (Major Pharmaceuticals), MEMANTINE HYDROCHLORIDE (NCS HealthCare of KY), MEMANTINE HYDROCHLORIDE (POLYGEN PHARMACEUTICALS), MEMANTINE HYDROCHLORIDE (Preferred Pharmaceuticals), MEMANTINE HYDROCHLORIDE (REMEDYREPACK), MEMANTINE HYDROCHLORIDE (Rising Pharma Holdings), MEMANTINE HYDROCHLORIDE (Seton Pharmaceuticals), MEMANTINE HYDROCHLORIDE (Slate Run Pharmaceuticals), MEMANTINE HYDROCHLORIDE (Sun Pharmaceutical Industries), MEMANTINE HYDROCHLORIDE (Unichem Pharmaceuticals (USA)), MEMANTINE HYDROCHLORIDE (Upsher-Smith Laboratories), MEMANTINE HYDROCHLORIDE (Viona Pharmaceuticals), MEMANTINE HYDROCHLORIDE (Vitruvias Therapeutics), MEMANTINE HYDROCHLORIDE (Zydus Lifesciences Limited), MEMANTINE HYDROCHLORIDE (Zydus Lifesciences Limited), MEMANTINE HYDROCHLORIDE (Zydus Pharmaceuticals USA)

## Classification
* Anatomical Therapeutic Chemical (ATC) classification > N NERVOUS SYSTEM > N06 PSYCHOANALEPTICS > N06D ANTI-DEMENTIA DRUGS > N06DX Other anti-dementia drugs > N06DX01 Memantine
* USP drug classification > Antidementia Agents > N-methyl-D-aspartate (NMDA) Receptor Antagonist > Memantine
* Therapeutic category of drugs in Japan > 1  Agents affecting nervous system and sensory organs > 11  Agents affecting central nervous system > 119  Miscellaneous > 1190  Miscellaneous
* Drug groups > Neuropsychiatric agent > DG01498  NMDA receptor antagonist > DG00986  Memantine
* Drug groups > Neuropsychiatric agent > DG01968  Antidementia agent > DG00986  Memantine
* Drug groups > Transporter substrate > DG02854  SLC22A2 substrate > DG00986  Memantine
* Drug classes > Neuropsychiatric agent > DG01968  Antidementia agent
* Target-based classification of drugs > Ion channels > Ligand-gated ion channels > Glutamate (ionotropic), NMDA > GRIN (NMDAR)
* New drug approvals in the USA [br08319.html] > New molecular entities and new therapeutic biological products
* New drug approvals in Europe [br08329.html] > European public assessment reports (EPAR) authorised medicine
* New drug approvals in Japan [br08318.html] > Drugs with new active ingredients
* New drug approvals in the USA, Europe and Japan [br08328.html] > Approval dates by FDA, EMA and PMDA
* Drug metabolizing enzymes and transporters [br08309.html] > Drug transporters

## Comment
* Adamantane derivative
* Therapeutic category: 1190
* ATC code: N06DX01
* Chemical structure group: DG00986
* Product (DG00986): D04905<JP/US>
* Product (mixture): D11387<US>

## Cross-references
* CAS: 41100-52-1
* PubChem: 47206665
* ChEBI: 64323
* LigandBox: D04905
* NIKKAJI: J299.313I
